Organism: Homo sapiens
Source: UniProt tissue, tissue

Members (17):
- LCE1A, LCE1B, LCE1C, LCE1D, LCE1E, LCE1F, LCE2A, LCE2B, LCE2C, LCE2D, LCE3A, LCE3B, LCE3C, LCE3D, LCE3E, LCE4A, LCE5A

Category: Adult arm skin